Caption: a Group 1. 1) RyR1 open (voltage-gated): RyR1 activation in response to DHPR activation by acetylcholine (ACh) release at the neuromuscular junction in skeletal muscle 2) RyR1 closed: no neuromuscular-stimulated ACh release. b Group 2. 1) RyR1 open: No interdomain interaction (unzipped) with bound ApoCaM in response to RyR1 activation preceded by DHPR activation resulting in high sarcoplasmic Ca﻿2+﻿ 2) RyR1 closed: bound Ca2+-Cam at high [Ca2+] resulting in interdomain interaction (zipped) and﻿ ﻿high sarcoplasmic reticulum (S﻿R) Ca﻿2+. c Group 3. 1) RyR1 open: RyR1-triadin interaction due to triadin-calsequestrin (CSQ) interaction at high Ca2+ bound CSQ resulting in high sarcoplasmic Ca﻿2+ 2) RyR1 closed: RyR1-junctin interaction due to junctin-CSQ interaction at low Ca2+ bound CSQ in phosphorylated state resulting in high SR Ca﻿2+. d Group 4. 1) RyR1 open: RyR1 and Gm phosphorylation by PKA due to high [cAMP] re﻿sulting in high sar﻿coplasmic Ca﻿2+ 2) RyR1 closed: RyR1 dephosphorylation by PP1 due to low [cAMP] resulting in high SR Ca﻿2+. e Group 5. S-nitrosylation. 1) RyR1 open: nitrosylation of RyR1 cysteine residues by nitric oxide-glutathione reaction in response to physiologic p(O2) resulting in high sarcoplasmic Ca﻿2+2) RyR1 open: nitrosylation of RyR1 by nitric oxide overrides Ca-CaM inhibitory effect resulting in high sarcoplasmic Ca﻿2+S-oxidation. 1) RyR1 open: oxidation of RyR1 cysteine residues by reactive oxygen species reaction in response to increased physiologic p(O2) resulting in high sarcoplasmic Ca﻿2+ 2) RyR1 closed: no RyR1 oxidation at low physiologic p(O2) with bound Ca2+-CaM res﻿ulting in ﻿high SR Ca﻿2+ S-glutathionylation. 1) RyR1 open: initial increase in reduced glutathione (GSH) stimulating glutathionylation of RyR1 cysteine residues by GSH, in turn, decreasing the GSH:GSSG and reducing RyR1 sensitivity to Mg2+ inhibition resulting in high sarcoplasmic Ca﻿2+ 2) RyR1 closed: no glutathionylation until GSH:GSSG ratio is restored res﻿ulting in high SR Ca﻿2+S-palmitoylation. 1) RyR1 open: palmitoylation of RyR1 cysteine residues by the fatty acid palmitoyl-CoA resulting in high sarcoplasmic Ca﻿2+2) RyR1 closed: no palmitoylation resulting in high SR Ca﻿2+. f Group 6. 1) RyR1 open: RyR1-ligand (Ca2+and ATP) binding activation resulting in high sarcoplasmic Ca﻿2+ 2) RyR1 closed: RyR1-ligand (Ca2+ and Mg2+) binding deactivation resulting in high SR Ca﻿2+
Paper: Review of RyR1 pathway and associated pathomechanisms. Jessica W. Witherspoon, et al. Acta Neuropathol Commun. 2016;4:121. PMC5114830, F1
Pathway figure: Ryanodine receptor isoform-1 (RyR1) pathway
